a 1,2-diacyl-sn-glycero-3-phospho-(1D-myo-inositol)(in) = a 1,2-diacyl-sn-glycero-3-phospho-(1D-myo-inositol)(out)
Rhea reaction RHEA:38691

Participants:
- a 1,2-diacyl-sn-glycero-3-phospho-(1D-myo-inositol) [1-phosphatidyl-1D-myo-inositol(1−)] (inside): CHEBI:57880; formula C11H16O13PR2, charge -1; SMILES *C(=O)OC[C@H](COP(=O)([O-])O[C@@H]1[C@H](O)[C@H](O)[C@@H](O)[C@H](O)[C@H]1O)OC(*)=O
- a 1,2-diacyl-sn-glycero-3-phospho-(1D-myo-inositol) [1-phosphatidyl-1D-myo-inositol(1−)] (outside): CHEBI:57880; formula C11H16O13PR2, charge -1; SMILES *C(=O)OC[C@H](COP(=O)([O-])O[C@@H]1[C@H](O)[C@H](O)[C@@H](O)[C@H](O)[C@H]1O)OC(*)=O
Reaction SMILES (left to right): *C(=O)OC[C@H](COP(=O)([O-])O[C@@H]1[C@H](O)[C@H](O)[C@@H](O)[C@H](O)[C@H]1O)OC(*)=O>>*C(=O)OC[C@H](COP(=O)([O-])O[C@@H]1[C@H](O)[C@H](O)[C@@H](O)[C@H](O)[C@H]1O)OC(*)=O
Status: approved, transport across a membrane, chemically balanced.

Enzymes curated in Swiss-Prot (72 proteins, 46 organisms):
- Bos taurus (Bovine): CLPTM1L, Lipid scramblase CLPTM1L (A2VE61; by similarity); VDAC2, Non-selective voltage-gated ion channel VDAC2 (P68002; by similarity); PITPNA, Phosphatidylinositol transfer protein alpha isoform (Q2HJ54; physiological direction left-to-right; experimental; PMID:7654206); PITPNB, Phosphatidylinositol transfer protein beta isoform (Q9TR36; physiological direction left-to-right; experimental; PMID:7654206)
- Drosophila melanogaster (Fruit fly): rdgB, Protein retinal degeneration B (P43125; physiological direction left-to-right; experimental; PMID:22822086)
- Homo sapiens (Human): PITPNM1, Membrane-associated phosphatidylinositol transfer protein 1 (O00562; experimental; PMID:10531358, PMID:22822086, PMID:25887399); VDAC2, Non-selective voltage-gated ion channel VDAC2 (P45880; experimental; PMID:38065946); PITPNB, Phosphatidylinositol transfer protein beta isoform (P48739; physiological direction left-to-right; experimental; PMID:10531358, PMID:18636990, PMID:20332109); PLTP, Phospholipid transfer protein (P55058; physiological direction left-to-right; by similarity); PITPNA, Phosphatidylinositol transfer protein alpha isoform (Q00169; physiological direction left-to-right; experimental; PMID:10531358, PMID:14962392, PMID:15522822, PMID:18636990, PMID:22822086); CLPTM1L, Lipid scramblase CLPTM1L (Q96KA5; experimental; PMID:35344438); PITPNM2, Membrane-associated phosphatidylinositol transfer protein 2 (Q9BZ72; experimental; PMID:25887399); PITPNC1, Cytoplasmic phosphatidylinositol transfer protein 1 (Q9UKF7; physiological direction left-to-right; experimental; PMID:10531358, PMID:22822086)
- Mus musculus (Mouse): Pitpnm1, Membrane-associated phosphatidylinositol transfer protein 1 (O35954; physiological direction left-to-right; by similarity); Pitpna, Phosphatidylinositol transfer protein alpha isoform (P53810; physiological direction left-to-right; experimental; PMID:8049244); Pitpnb, Phosphatidylinositol transfer protein beta isoform (P53811; physiological direction left-to-right; by similarity); Pltp, Phospholipid transfer protein (P55065; physiological direction left-to-right; experimental; PMID:10079112); Vdac2, Non-selective voltage-gated ion channel VDAC2 (Q60930; by similarity); Pitpnm2, Membrane-associated phosphatidylinositol transfer protein 2 (Q6ZPQ6; experimental; PMID:36581712); Clptm1l, Lipid scramblase CLPTM1L (Q8BXA5; by similarity); Pitpnc1, Cytoplasmic phosphatidylinositol transfer protein 1 (Q8K4R4; physiological direction left-to-right; by similarity)
- Plasmodium chabaudi chabaudi: PCHAS_020730, StAR-related lipid transfer protein (A0A4V6M8U2; experimental; PMID:24043620)
- Plasmodium falciparum (isolate 3D7): PF3D7_0104200, StAR-related lipid transfer protein (Q8I298; experimental; PMID:24043620)
- Plasmodium knowlesi (strain H): PKH_020910, StAR-related lipid transfer protein (A0A384KPW4; experimental; PMID:24043620)
- Rattus norvegicus (Rat): Pitpna, Phosphatidylinositol transfer protein alpha isoform (P16446; physiological direction left-to-right; experimental; PMID:18636990, PMID:7568025); Pitpnb, Phosphatidylinositol transfer protein beta isoform (P53812; physiological direction left-to-right; experimental; PMID:18636990); Vdac2, Non-selective voltage-gated ion channel VDAC2 (P81155; by similarity); Pitpnm1, Membrane-associated phosphatidylinositol transfer protein 1 (Q5U2N3; physiological direction left-to-right; by similarity)
- Saccharomyces cerevisiae (strain ATCC 204508 / S288c) (Baker's yeast): SEC14, SEC14 cytosolic factor (P24280; physiological direction left-to-right; experimental; PMID:10848624); SFH5, Phosphatidylinositol transfer protein SFH5 (P47008; physiological direction left-to-right; experimental; PMID:10848624); PDR17, Phosphatidylinositol transfer protein PDR17 (P53844; physiological direction left-to-right; experimental; PMID:10848624); PDR16, Phosphatidylinositol transfer protein PDR16 (P53860; physiological direction left-to-right; experimental; PMID:10848624); CSR1, Phosphatidylinositol transfer protein CSR1 (Q06705; physiological direction left-to-right; experimental; PMID:10848624)
- Aspergillus clavatus (strain ATCC 1007 / CBS 513.65 / DSM 816 / NCTC 3887 / NRRL 1 / QM 1276 / 107): sfh5, Phosphatidylinositol transfer protein sfh5 (A1C4X0; physiological direction left-to-right; by similarity)
- Aspergillus fischeri (strain ATCC 1020 / DSM 3700 / CBS 544.65 / FGSC A1164 / JCM 1740 / NRRL 181 / WB 181) (Neosartorya fischeri): sfh5, Phosphatidylinositol transfer protein sfh5 (A1CZU9; physiological direction left-to-right; by similarity)
- Aspergillus fumigatus (strain ATCC MYA-4609 / CBS 101355 / FGSC A1100 / Af293) (Neosartorya fumigata): sfh5, Phosphatidylinositol transfer protein sfh5 (Q4WEP0; physiological direction left-to-right; by similarity)
- Aspergillus nidulans (strain FGSC A4 / ATCC 38163 / CBS 112.46 / NRRL 194 / M139) (Emericella nidulans): sfh5, Phosphatidylinositol transfer protein sfh5 (Q5ATZ7; physiological direction left-to-right; by similarity)
- Aspergillus niger (strain ATCC MYA-4892 / CBS 513.88 / FGSC A1513): sfh5, Phosphatidylinositol transfer protein sfh5 (A2QUR1; physiological direction left-to-right; by similarity)
- Aspergillus oryzae (strain ATCC 42149 / RIB 40) (Yellow koji mold): sfh5, Phosphatidylinositol transfer protein sfh5 (Q2UA18; physiological direction left-to-right; by similarity)
- Aspergillus terreus (strain NIH 2624 / FGSC A1156): sfh5, Phosphatidylinositol transfer protein sfh5 (Q0CE43; physiological direction left-to-right; by similarity)
- Botrytis cinerea (strain B05.10) (Noble rot fungus) (Botryotinia fuckeliana): sfh5, Phosphatidylinositol transfer protein sfh5 (A6S3N2; physiological direction left-to-right; by similarity)
- Candida albicans (strain SC5314 / ATCC MYA-2876) (Yeast): SFH5, Phosphatidylinositol transfer protein SFH5 (Q5AP66; physiological direction left-to-right; by similarity)
- Candida glabrata (strain ATCC 2001 / BCRC 20586 / JCM 3761 / NBRC 0622 / NRRL Y-65 / CBS 138) (Yeast) (Nakaseomyces glabratus): SFH5, Phosphatidylinositol transfer protein SFH5 (Q6FQI6; physiological direction left-to-right; by similarity)
- Chaetomium globosum (strain ATCC 6205 / CBS 148.51 / DSM 1962 / NBRC 6347 / NRRL 1970) (Soil fungus): SFH5, Phosphatidylinositol transfer protein SFH5 (Q2GLX8; physiological direction left-to-right; by similarity)
- Coccidioides immitis (strain RS) (Valley fever fungus): SFH5, Phosphatidylinositol transfer protein SFH5 (Q1DSY1; physiological direction left-to-right; by similarity)
- Cryptococcus deneoformans (strain B-3501A) (Cryptococcus neoformans var. neoformans serotype D): SFH5, Phosphatidylinositol transfer protein SFH5 (P0CR45; physiological direction left-to-right; by similarity)
- Cryptococcus deneoformans (strain JEC21 / ATCC MYA-565) (Cryptococcus neoformans var. neoformans serotype D): SFH5, Phosphatidylinositol transfer protein SFH5 (P0CR44; physiological direction left-to-right; by similarity)
- Danio rerio (Zebrafish) (Brachydanio rerio): clptm1l, Lipid scramblase CLPTM1L (Q6DHU1; by similarity)
- Debaryomyces hansenii (strain ATCC 36239 / CBS 767 / BCRC 21394 / JCM 1990 / NBRC 0083 / IGC 2968) (Yeast) (Torulaspora hansenii): SFH5, Phosphatidylinositol transfer protein SFH5 (Q6BWE5; physiological direction left-to-right; by similarity)
- Eremothecium gossypii (strain ATCC 10895 / CBS 109.51 / FGSC 9923 / NRRL Y-1056) (Yeast) (Ashbya gossypii): SFH5, Phosphatidylinositol transfer protein SFH5 (Q75BM4; physiological direction left-to-right; by similarity)
- Gallus gallus (Chicken): CLPTM1L, Lipid scramblase CLPTM1L (Q5ZKJ0; by similarity)
- Histoplasma mississippiense (Darling's disease fungus): SFH5, Phosphatidylinositol transfer protein SFH5 (A6QT51; physiological direction left-to-right; by similarity)
- Kluyveromyces lactis (strain ATCC 8585 / CBS 2359 / DSM 70799 / NBRC 1267 / NRRL Y-1140 / WM37) (Yeast) (Candida sphaerica): SFH5, Phosphatidylinositol transfer protein SFH5 (Q6CXS7; physiological direction left-to-right; by similarity)
- Lodderomyces elongisporus (strain ATCC 11503 / CBS 2605 / JCM 1781 / NBRC 1676 / NRRL YB-4239) (Yeast) (Saccharomyces elongisporus): SFH5, Phosphatidylinositol transfer protein SFH5 (A5DSN2; physiological direction left-to-right; by similarity)
- Meleagris gallopavo (Wild turkey): VDAC2, Non-selective voltage-gated ion channel VDAC2 (P82013; by similarity)
- Mesocricetus auratus (Golden hamster): VDAC2, Non-selective voltage-gated ion channel VDAC2 (P86223; by similarity)
- Meyerozyma guilliermondii (strain ATCC 6260 / CBS 566 / DSM 6381 / JCM 1539 / NBRC 10279 / NRRL Y-324) (Yeast) (Candida guilliermondii): SFH5, Phosphatidylinositol transfer protein SFH5 (A5DEQ9; physiological direction left-to-right; by similarity)
- Neurospora crassa (strain ATCC 24698 / 74-OR23-1A / CBS 708.71 / DSM 1257 / FGSC 987): sfh-5, Phosphatidylinositol transfer protein sfh-5 (Q7S4C1; physiological direction left-to-right; by similarity)
- Oryctolagus cuniculus (Rabbit): PITPNA, Phosphatidylinositol transfer protein alpha isoform (P48738; physiological direction left-to-right; by similarity); VDAC2, Non-selective voltage-gated ion channel VDAC2 (P68003; by similarity)
- Parastagonospora nodorum (strain SN15 / ATCC MYA-4574 / FGSC 10173) (Glume blotch fungus) (Phaeosphaeria nodorum): SFH5, Phosphatidylinositol transfer protein SFH5 (Q0V0B0; physiological direction left-to-right; by similarity)
- Pongo abelii (Sumatran orangutan) (Pongo pygmaeus abelii): PITPNB, Phosphatidylinositol transfer protein beta isoform (Q5R6F0; physiological direction left-to-right; by similarity); CLPTM1L, Lipid scramblase CLPTM1L (Q5R7B1; by similarity)
- Pyricularia oryzae (strain 70-15 / ATCC MYA-4617 / FGSC 8958) (Rice blast fungus) (Magnaporthe oryzae): SFH5, Phosphatidylinositol transfer protein SFH5 (A4R6K8; physiological direction left-to-right; by similarity)
- Saccharomyces cerevisiae (strain YJM789) (Baker's yeast): SFH5, Phosphatidylinositol transfer protein SFH5 (A6ZQI5; physiological direction left-to-right; by similarity)
- Scheffersomyces stipitis (strain ATCC 58785 / CBS 6054 / NBRC 10063 / NRRL Y-11545) (Yeast) (Pichia stipitis): SFH5, Phosphatidylinositol transfer protein SFH5 (A3LPR9; physiological direction left-to-right; by similarity)
- Sclerotinia sclerotiorum (strain ATCC 18683 / 1980 / Ss-1) (White mold) (Whetzelinia sclerotiorum): sfh5, Phosphatidylinositol transfer protein sfh5 (A7EXH9; physiological direction left-to-right; by similarity)
- Sus scrofa (Pig): VDAC2, Non-selective voltage-gated ion channel VDAC2 (Q9MZ15; by similarity)
- Vanderwaltozyma polyspora (strain ATCC 22028 / DSM 70294 / BCRC 21397 / CBS 2163 / NBRC 10782 / NRRL Y-8283 / UCD 57-17) (Kluyveromyces polysporus): SFH5, Phosphatidylinositol transfer protein SFH5 (A7TK50; physiological direction left-to-right; by similarity)
- Xenopus laevis (African clawed frog): vdac2, Non-selective voltage-gated ion channel VDAC2 (P81004; by similarity)
- Xenopus tropicalis (Western clawed frog) (Silurana tropicalis): pitpnc1, Cytoplasmic phosphatidylinositol transfer protein 1 (Q28CA0; physiological direction left-to-right; by similarity)
- Yarrowia lipolytica (strain CLIB 122 / E 150) (Yeast) (Candida lipolytica): SFH5, Phosphatidylinositol transfer protein SFH5 (Q6C9R9; physiological direction left-to-right; by similarity)

Literature: PMID:10079112, PMID:10848624, PMID:7654206, PMID:10531358, PMID:35344438, PMID:22822086
